Curated chemical-gene interactions, Comparative Toxicogenomics Database
Organism: Homo sapiens

Interactions in context:
- UGT2B15 protein results in increased abundance of the compound (PMID 7835232)

Compound: 8-hydroxyquinoline glucuronide (MeSH C056147)
